Organism: Pseudomonas aeruginosa PAO1
Location: Cytoplasmic
General function: protein folding
Specific function: peptidase activity, acting on L-amino acid peptides, ATPase activity, ATP binding

Protein: heat shock protein HslU (hslU, PA5054)